Pentose phosphate pathway in Actinobacillus succinogenes (strain ATCC 55618 / DSM 22257 / CCUG 43843 / 130Z)

Class: Carbohydrate degradation

Sub-pathway: D-ribose 5-phosphate from D-ribulose 5-phosphate (non-oxidative stage)
Step 1 of 1: Ribose-5-phosphate isomerase A, gene rpiA (Asuc_1870), UniProt A6VQH4, EC 5.3.1.6
  aldehydo-D-ribose 5-phosphate = D-ribulose 5-phosphate [RHEA:14657]
  Evidence for the pathway: by sequence model

Sub-pathway: D-glyceraldehyde 3-phosphate and beta-D-fructose 6-phosphate from D-ribose 5-phosphate and D-xylulose 5-phosphate (non-oxidative stage)
Step 2 of 3: Transaldolase, gene tal (Asuc_0582), UniProt A6VLW0, EC 2.2.1.2
  D-sedoheptulose 7-phosphate + D-glyceraldehyde 3-phosphate = D-erythrose 4-phosphate + beta-D-fructose 6-phosphate [RHEA:17053]
  Location: Cytoplasm
  Evidence for the pathway: by sequence model
